ATP5MC2 (Homo sapiens): relations recorded in HumanCyc
Pathway Commons derived these pairs by rule from the database's reactions. Any PMIDs belong to those reactions, and may not test the pair.

ATP5MC2 catalyses a step that follows the step catalysed by AK1 [PMID 12110673]; AK2 [PMID 195572, 8843353, 9434148, 11485571, 11959398, 12110673 and 1 more]; AK3 [PMID 11485571, 11959398, 12110673, 15528193]; AK4 [PMID 12110673]; AK5 [PMID 10215863, 12110673]; AK7 [PMID 12110673]; AK8 [PMID 12110673]; DNM1 [PMID 12110673]; DNM1L [PMID 12110673]; DNM2 [PMID 12110673]; DNM3 [PMID 12110673]; GUK1 [PMID 8663313, 12110673]; LHPP [PMID 12110673]; LSG1 [PMID 12110673]; MTG1 [PMID 12110673]; NADK [PMID 11594753, 12110673]; NAXD [PMID 12110673, 21994945]; NME1 [PMID 9924799, 12110673]; NME2 [PMID 9924799, 12110673]; NME2P1 [PMID 12110673]; NME3 [PMID 12110673]; NME4 [PMID 9098850, 9099850, 11959398, 12110673, 15528193]; NME5 [PMID 12110673]; NME6 [PMID 12110673]; NME7 [PMID 12110673].
ATP5MC2 catalyses a step that follows the step catalysed by NOCT [PMID 12110673, 31147539]; NTPCR [PMID 12110673, 17291528]; PPA1 [PMID 12110673]; PPA2 [PMID 12110673]; PRUNE1 [PMID 12110673].
ATP5MC2 catalyses a step that precedes the step catalysed by ADCY1 [PMID 12110673]; ADCY10 [PMID 12110673]; ADCY2 [PMID 12110673]; ADCY3 [PMID 12110673]; ADCY4 [PMID 12110673]; ADCY5 [PMID 12110673]; ADCY6 [PMID 12110673]; ADCY7 [PMID 12110673]; ADCY8 [PMID 12110673]; ADCY9 [PMID 12110673]; CGAS [PMID 12110673, 30007416]; ENTPD1 [PMID 8529670, 8955160, 12110673]; ENTPD3 [PMID 12110673]; ENTPD8 [PMID 12110673]; NADK [PMID 11594753, 12110673]; NME1 [PMID 9924799, 12110673]; NME2 [PMID 9924799, 12110673]; NME2P1 [PMID 12110673]; NME3 [PMID 12110673]; NME4 [PMID 9098850, 9099850, 11959398, 12110673, 15528193]; NME5 [PMID 12110673]; NME6 [PMID 12110673]; NME7 [PMID 12110673]; OAS1 [PMID 3753689, 12110673]; OAS2 [PMID 3350819, 12110673].
ATP5MC2 catalyses a step that precedes the step catalysed by OAS3 [PMID 3350819, 9880533, 12110673].